L-arginine hydroxylase
KEGG ortholog K20612
Symbol: vioC
EC: 1.14.11.41

Pathways:
* Biosynthesis of various antibiotics (map00998)
* Biosynthesis of secondary metabolites (map01110)

Functional classification:
* KEGG Orthology (KO) > Not Included in Pathway or Brite > Unclassified: metabolism > Enzymes with EC numbers
* Enzymes > 1. Oxidoreductases > 1.14  Acting on paired donors, with incorporation or reduction of molecular oxygen > 1.14.11  With 2-oxoglutarate as one donor, and incorporation of one atom of oxygen into each donor > 1.14.11.41  L-arginine hydroxylase

References:
* Thomas MG et al. Deciphering tuberactinomycin biosynthesis: isolation, sequencing, and annotation of the viomycin biosynthetic gene cluster. Antimicrob Agents Chemother 47:2823-30 (2003) doi:10.1128/AAC.47.9.2823-2830.2003
